Text mining of the figure suggests these Homo sapiens genes: NHS, ECT, TG, PEMT, PSD

Caption: Schematic overview of hepatic lipid biosynthetic pathways. There are multiple inter-related pathways for the formation of the major liver phospholipids. The diet is a principal source for Cho and Etn, as well as the fatty acids that are assembled into DAG. Fatty acids may also be derived from de novo fatty acid biosynthesis or transported to the liver from adipose tissue. The major route to PtdCho is the CDP-Cho pathway: Cho kinase (ChoK), CCT, and Cho phosphotransferase (CPT). A major route to PtdEtn is the CDP-Etn pathway: Etn kinase (EtnK), ECT, and Etn phosphotransferase (EPT). Also, PtdCho is converted to PtdEtn by base-exchange with serine to form PtdSer, followed by its conversion to PtdEtn by decarboxylation (PSD) or potentially by another base-exchange enzyme (PSS2) that exchanges Etn for serine. PtdCho is produced from PtdEtn through sequential methylation by PEMT. TG is formed by DAG acyltransferases (DGAT) from the DAG that is not devoted to the synthesis of phospholipids.
Paper: Elimination of the CDP-ethanolamine Pathway Disrupts Hepatic Lipid Homeostasis. Roberta Leonardi, et al. J Biol Chem. 2009 Oct 2;284(40):27077-27089. PMC2785637, F1
Pathway figure: Schematic overview of hepatic lipid biosynthetic pathways
